ATF3
Type: protein
Organism: Homo sapiens
Identifier: P18847
Protein name: Cyclic AMP-dependent transcription factor ATF-3

Targets:
1. ATF3 is a component of BZIP transcription factor complex, BATF-ATF3 (complex). PMID 28186491
2. ATF3 increases the expression of ASNS by transcriptional regulation (indirect). PMID 12881527
3. ATF3 increases the expression of GDF15 by transcriptional regulation. PMID 15670751
4. ATF3 increases the expression of PCLAF by transcriptional regulation (indirect). PMID 23593430